Pathway: XMP biosynthesis via de novo pathway
Organism: Pneumocystis carinii

Class: Purine metabolism

Sub-pathway: XMP from IMP
Step 1 of 1: Inosine-5'-monophosphate dehydrogenase, gene GUA1, UniProt Q12658, EC 1.1.1.205
  IMP + NAD(+) + H2O = XMP + NADH + H(+) [RHEA:11708]
  Cofactors: K(+)
  Regulation: Mycophenolic acid (MPA) is a non-competitive inhibitor that prevents formation of the closed enzyme conformation by binding to the same site as the amobile flap. In contrast, mizoribine monophosphate (MZP) is a competitive inhibitor that induces the closed conformation. MPA is a potent inhibitor of mammalian IMPDHs but a poor inhibitor of the bacterial enzymes. MZP is a more potent inhibitor of bacterial IMPDH. MPA is a potent inhibitor in culture.
  Location: Cytoplasm
  Function: Catalyzes the conversion of inosine 5'-phosphate (IMP) to xanthosine 5'-phosphate (XMP), the first committed and rate-limiting step in the de novo synthesis of guanine nucleotides, and therefore plays an important role in the regulation of cell growth.
  Evidence for the pathway: by sequence model
